High-fluence UV radiation activates UVR8 independent stress pathway and cell death
UV-Induced Cell Death in Plants. Ganesh M. Nawkar, et al. Int J Mol Sci. 2013 Jan;14(1):1608-1628. PMC3565337, Figure 2

High-fluence UV radiation activates UVR8 independent stress pathway and cell death. A, Stress from UV exposure activates the mitogen-activated protein kinases (MAPK) cascade which leads to regulation of PCD; B, ROS released from chloroplast and mitochondria causes membrane lipid and protein oxidation, Mitochondrial Transmembrane Potential (MTP) loss from mitochondria results in cytochrome c release and activation of caspases and finally DNA laddering; C, High UV stress leads to A and B, which result in cell shrinkage, nuclear condensation showing Apoptotic like-PCD (AL-PCD). * Dotted arrow indicates the stress response pathway activated by yet unknown UV photoreceptor; “?” indicates the unknown UV photoreceptor, obscure role of UVR8 dependant pathway under stress conditions and the mechanistic involvement of AtDAD1, AtDAD2 and AtBI in UV induced PCD is unclear.

Automatic matches of the figure's words to Homo sapiens gene names (unchecked): TNFSF14, ETS2, MAPK14, ETS1, CASP2, MAPK1, CASP14, COP1, CASP1, MAPK12, MAPK3, CASP10, CASP8, CASP12, CASP7, CASP9, MAPK13, CASP6, MAPK11, CASP5, MAPK10, MAPK8, MAPK9, CASP4, CASP3
